VASH2: pathway-derived functional interactions
Reactome functional interaction network. Organism: Homo sapiens.

VASH2 is functionally linked, without direction, to [same complex] SVBP.